Kinetic measurements of one enzymatic reaction
Homo sapiens: glutathione transferase (EC 2.5.1.18), GSTP1 (P09211). Source: Naturally occurring Phe151Leu substitution near a conserved folding module lowers stability of glutathione transferase P1-1 (PMID 12818186).
  - forward direction; tissue blood
Homo sapiens: glutathione transferase (EC 2.5.1.18), GSTP1 (P09211). Source: Structure-Activity Relationships and Thermal Stability of Human Glutathione Transferase P1-1 Governd by the H-site Residue 105 (PMID 9600848).
  - forward direction
  values for mutant Ala105, pH 6.5, 30.0 °C: Km(Phenethyl isothiocyanate) 0.00019 M, kcat(Phenethyl isothiocyanate) 7.2 s^-1, kcat/Km(Phenethyl isothiocyanate) 3.85e+04 M^-1 s^-1
  values for mutant Val105, pH 6.5, 30.0 °C: Km(Phenethyl isothiocyanate) 7.5e-05 M, kcat(Phenethyl isothiocyanate) 37.2 s^-1, kcat/Km(Phenethyl isothiocyanate) 5.03e+05 M^-1 s^-1
  values for mutant Ile105, pH 6.5, 30.0 °C: Km(Phenethyl isothiocyanate) 8.1e-05 M, kcat(Phenethyl isothiocyanate) 37.6 s^-1, kcat/Km(Phenethyl isothiocyanate) 4.63e+05 M^-1 s^-1
  values for mutant Trp105, pH 6.5, 30.0 °C: Km(Phenethyl isothiocyanate) 0.00014 M, kcat(Phenethyl isothiocyanate) 23.1 s^-1, kcat/Km(Phenethyl isothiocyanate) 1.7e+05 M^-1 s^-1

Reaction: Reduced glutathione + Phenethyl isothiocyanate <-> S-(N-Phenethylthiocarbamoyl)glutathione (SABIO-RK)